MNXR169482: reaction in the MetaNetX namespace

Reaction: reduced [NADPH--hemoprotein reductase] + 1-(9Z-octadecenoyl)-sn-glycero-3-phosphocholine + O2 = oxidized [NADPH--hemoprotein reductase] + 1-[(9R,10S)-epoxy-octadecanoyl]-sn-glycero-3-phosphocholine + H2O
Not balanced or not checked.
Compounds:
- reduced [NADPH--hemoprotein reductase] (MNXM1090405; rheaG:11964)
- 1-(9Z-octadecenoyl)-sn-glycero-3-phosphocholine (MNXM728252; chebi:28610), C26H52NO7P, charge 0, SMILES CCCCCCCC/C=C\CCCCCCCC(=O)OC[C@@H](O)COP(=O)([O-])OCC[N+](C)(C)C
- O2 (MNXM735438; chebi:15379), O2, charge 0, SMILES O=O
- oxidized [NADPH--hemoprotein reductase] (MNXM1090406; rheaG:11965)
- 1-[(9R,10S)-epoxy-octadecanoyl]-sn-glycero-3-phosphocholine (MNXM163079; chebi:132280), C26H52NO8P, charge 0, SMILES CCCCCCCC[C@@H]1O[C@@H]1CCCCCCCC(=O)OC[C@@H](O)COP(=O)([O-])OCC[N+](C)(C)C
- H2O (WATER; mnx:WATER), H2O, charge 0, SMILES [H]O[H]

The same reaction in each source database:
- Rhea 50320: 1-(9Z-octadecenoyl)-sn-glycero-3-phosphocholine + reduced [NADPH--hemoprotein reductase] + O2 = 1-[(9R,10S)-epoxy-octadecanoyl]-sn-glycero-3-phosphocholine + oxidized [NADPH--hemoprotein reductase] + H2O + H(+)
